Target: Guanylyl cyclase-C
Class: catalytic receptor
Family: Transmembrane guanylyl cyclases
Genes: human GUCY2C; mouse Gucy2c; rat Gucy2c

Ligands:
Endogenous: guanylin [GUCA2A] (agonist, binding; human)
Endogenous: uroguanylin [GUCA2B] (agonist, binding; human)
Approved drug: linaclotide (agonist, selective; pKi 8.4; rat; PMID 20863829)
Approved drug: linaclotide (agonist, selective; pKi 8.9; human; PMID 17694454, 20863829)
Approved drug: plecanatide (agonist, selective; human; PMID 23625291)
E. coli heat-stable enterotoxin (STa) (agonist, selective; pKi 8.8; human; PMID 20863829)
[125I]Sta (agonist, non-selective; pKd 7.8; human; PMID 9122260)
dolcanatide (agonist; human; PMID 26558155)
PF-07062119 (antibody, binding; pKd 7.8; mouse; PMID 31996389)
PF-07062119 (antibody, binding, selective; pKd 8.1; human; PMID 31996389)
PF-07062119 (antibody, binding, selective; pKd 8.5; monkey; PMID 31996389)
indusatumab vedotin (antibody, binding, selective; pKd 9.9; human)

Rank order of potency: uroguanylin > guanylin (Human)